PDCL2 is essential for sperm acrosome formation and male fertility in mice.
GO-CAM causal activity model. Organism: Mus musculus.
Gene products: Pdcl2

Activities:
1. activity of Pdcl2 [mutant phenotype: PMID 36278277]
   is causally upstream of or within step 2 (acrosome assembly) [mutant phenotype: PMID 36278277]
2. acrosome assembly
   occurs in: male germ cell [PMID 36278277]; testis [PMID 36278277]
3. activity of Pdcl2 [mutant phenotype: PMID 36278277]
   is causally upstream of or within step 4 (sperm axoneme assembly) [mutant phenotype: PMID 36278277]
4. sperm axoneme assembly
   occurs in: male germ cell [PMID 36278277]; testis [PMID 36278277]
5. activity of Pdcl2 [mutant phenotype: PMID 36278277]
   is causally upstream of or within step 6 (sperm flagellum assembly) [mutant phenotype: PMID 36278277]
6. sperm flagellum assembly
   occurs in: male germ cell [PMID 36278277]; testis [PMID 36278277]
   results in organization of: sperm midpiece [PMID 36278277]
7. activity of Pdcl2 [mutant phenotype: PMID 36278277]
   is causally upstream of or within step 8 (flagellated sperm motility) [mutant phenotype: PMID 36278277]
8. flagellated sperm motility
   occurs in: sperm [PMID 36278277]
Other statements:
- Pdcl2 (active in endoplasmic reticulum (part of male germ cell; part of testis)) [direct assay: PMID 36278277]